An enzyme class
Reactions measured:
- ATP + L-Aspartate + L-Citrulline <-> Diphosphate + AMP + N(omega)-(L-Arginino)succinate
- ATP + L-Citrulline + 2'-Deoxyuridine 3'-phosphate <-> Diphosphate + AMP + L-Phenyllactate
- ATP + L-Citrulline + 3-Nitro-2-aminopropionate <-> Diphosphate + AMP + N(omega)-(L-Arginino)nitronate

EC 6.3.4.5, argininosuccinate synthase (SABIO-RK enzyme)
Other names: L-citrulline:L-aspartate ligase (AMP-forming); citrulline---aspartate ligase; argininosuccinate synthetase; arginine succinate synthetase; argininosuccinic acid synthetase; arginosuccinate synthetase
Class: Ligases > Forming carbon-nitrogen bonds > Other carbon--nitrogen ligases